Interactions between enteroviruses and autophagy in vivo
Interactions between enteroviruses and autophagy in vivo. Mehrdad Alirezaei, et al. Autophagy. 2012 Jun 1;8(6):973-975. PMC3427263, F1

Figure 1. CVB3 and autophagy: Proposed interactions, and their pathogenic effects. CVB3 infection upregulates autophagy (lower yellow arrow), increasing the abundance of small autophagy-like vesicles (ALVs) which may provide a replication platform for the virus, allowing it to replicate to high titers, causing extensive disease (lower red arrow). Some of the viral RNA is captured by the autophagy pathway (conveyor belt) and ultimately encounters and activates TLRs in the autolysosome. This causes further upregulation of autophagy, thereby increasing the delivery of viral RNA to the TLRs; i.e., we propose that a positive feedback loop may exist (top yellow arrow). Viral proteins substantially, but incompletely, block autophagy flux (cross-hatched red T). These blocking effects may delay, but cannot prevent, the explosive innate response, which causes immunopathological damage, exacerbating disease (upper red arrow). In the absence of an intact autophagy pathway (Atg5f/f/Cre+ mice) both viral replication and TLR activation are reduced, thereby limiting disease.

Text mining of the figure suggests these Homo sapiens genes: TLR8, TLR4, TLR3, TLR6, TLR2, TLR5, TLR7, TLR1, TLR10, TLR9
